Organism: Pseudoalteromonas translucida (strain TAC 125)

Sub-pathway: L-arginine from L-ornithine and carbamoyl phosphate
Step 2 of 3: Argininosuccinate synthase, gene argG (PSHAa2288), UniProt Q3IHT8, EC 6.3.4.5
  L-citrulline + L-aspartate + ATP = 2-(N(omega)-L-arginino)succinate + AMP + diphosphate + H(+) [RHEA:10932]
  Location: Cytoplasm
  Evidence for the pathway: by sequence model

Pathway: L-arginine biosynthesis (amino-acid biosynthesis) in Pseudoalteromonas translucida (strain TAC 125).
